Reaction: Mycolate compounds (all) (MNXM1934) = cis-cyclopropane-methoxy-meroacid-1-mycolate (MNXM8434)
Not balanced or not checked.

The same reaction in each source database:
- ModelSEED: cis-cyclopropane-methoxy-meroacid-1-mycolate = mycolate compounds (all)

Names: mycolic-acid-conglomeration-flux; MYCFLUX3

Source identifiers: ModelSEED rxn13500
MetaNetX MNXR137541
